samm50 (ZFIN:ZDB-GENE-040426-806)
GO-CAM causal activity model. Organism: Danio rerio.

Annotated activities:
- samm50 has no recorded molecular function [GO_REF:0000015]
- samm50 acts causally upstream of or within liver development [PMID 23813869]